Organism: Homo sapiens
Category: Metabolite Pathway / Drug Action

Compounds and other labels in the diagram
Atovaquone

Pathway: Atovaquone Drug Metabolism Action Pathway (SMP0143538)